Pathway figure: Primary molecular pathways through which HSP confers neuroprotection
Paper: Harnessing hesperidin for brain metabolism: epigenetic signatures, cellular homeostasis, synaptic function, and neuroprotection in age-related diseases and neurodegenerative diseases. Wei Zhao, et al. Front Nutr. 2025 Nov 19;12(NA). PMC12673667, F1
Candidate Homo sapiens genes, from OCR of the figure and alias matching: ADAM10, BACE1, CAT, IL6, TNF, BDNF

Caption: Schematic representation of the primary molecular pathways through which HSP confers neuroprotection. HSP attenuates oxidative stress by scavenging ROS and activating the Nrf2 signaling cascade, leading to up-regulation of antioxidant enzymes such as SOD, CAT, and GPX. In parallel, HSP inhibits NF-κB–dependent cytokine release, preserves mitochondrial membrane potential, and promotes autophagy via modulation of the PI3K/Akt/mTOR axis. Together, these effects sustain cellular homeostasis and synaptic function. Abbreviations: HSP, hesperidin; ROS, reactive oxygen species; Nrf2, nuclear factor erythroid 2–related factor 2; SOD, superoxide dismutase; CAT, catalase; GPX, glutathione peroxidase; NF-κB, nuclear factor kappa-B; PI3K, phosphatidylinositol-3-kinase; Akt, protein kinase B; mTOR, mechanistic target of rapamycin
